PPIL2: innate immunity interactions
Curated in InnateDB. Organism: Homo sapiens.

PPIL2 interacts with EGR1 (physical association; PPIL2 dna). chromatin immunoprecipitation assay, lymphocyte, chronic myeloid leukemia cell line, PMID 20690147
TRIM23 interacts with PPIL2 (physical association). two hybrid, PMID 25416956